# NEUROD1
Type: protein
Organism: Homo sapiens
Identifier: Q13562
Protein name: Neurogenic differentiation factor 1

Curated causal relations that act on it:
- HAP1 (Huntingtin-associated protein 1) up-regulates the activity of NEUROD1 by binding.
  Evidence (PMID 12881483; in vitro): We identified two proteins that interact with ND, huntingtin-associated protein 1 (HAP1) and mixed-lineage kinase 2 (MLK2). Stimulation of NeuroD activity by huntingtin and huntingtin-associated proteins HAP1 and MLK2
- MAP3K10 (Mitogen-activated protein kinase kinase kinase 10) up-regulates the activity of NEUROD1 by binding.
  Evidence (PMID 12881483; in vitro): we identified two proteins that interact with ND, huntingtin-associated protein 1 (HAP1) and mixed-lineage kinase 2 (MLK2). Stimulation of NeuroD activity by huntingtin and huntingtin-associated proteins HAP1 and MLK2
- NEUROG3 (Neurogenin-3) increases the expression of NEUROD1 by transcriptional regulation (indirect).
  Evidence (PMID 19028584; Homo sapiens): Ngn3 overexpression altered the expression of a number of regulatory genes, including ash1, ath3, ath5, chx10, neuroD, ngn1, ngn2, and NSCL1. Early gene ngn1 was induced, but ash1, ngn2, ath3, and chx10, whose expressions persist through later phases of neurogenesis, were down-regulated.
- NFIA (Nuclear factor 1 A-type) up-regulates the quantity of NEUROD1 by transcriptional regulation.
  Evidence (PMID 31838646; Mus musculus): For example, within the NFI targetome, we identified 6 collagen genes, 13 genes encoding potassium channel or glutamate receptor subunits and a range of factors related to axon guidance (e.g. Slit1, Robo1, Epha4, Epha5, Epha8)
- NFIB (Nuclear factor 1 B-type) up-regulates the quantity of NEUROD1 by transcriptional regulation.
  Evidence (PMID 31838646; Mus musculus): For example, within the NFI targetome, we identified 6 collagen genes, 13 genes encoding potassium channel or glutamate receptor subunits and a range of factors related to axon guidance (e.g. Slit1, Robo1, Epha4, Epha5, Epha8)
- NFIX (Nuclear factor 1 X-type) up-regulates the quantity of NEUROD1 by transcriptional regulation.
  Evidence (PMID 31838646; Mus musculus): For example, within the NFI targetome, we identified 6 collagen genes, 13 genes encoding potassium channel or glutamate receptor subunits and a range of factors related to axon guidance (e.g. Slit1, Robo1, Epha4, Epha5, Epha8)